Text mining of the figure suggests these Homo sapiens genes: TRIM26, CGAS, MIF, NLRP3, TAM

Caption: Impact of melatonin on macrophages. Melatonin upregulates Trim26, which contributes to the regulation of macrophage senescence. Melatonin also enhances MHC-II expression, thereby increasing antigen-presenting capacity and amplifying immune activation. Melatonin suppresses the MIF/NLRP3/IL-1β signaling cascade, thereby reducing crosstalk between macrophages and tumor cells. Melatonin inhibits arginase activity, leading to increased nitric oxide (NO) production. Melatonin also modifies the microRNA content of tumor-derived exosomes, leading to decreased PD-L1 expression and attenuated immune suppression. Lack of pineal melatonin in rats increases TAM infiltration and promotes tumor progression. Melatonin combined with lipopolysaccharide (LPS) increases M2 macrophage apoptosis through JAK–STAT and Toll-like receptor (TLR) signaling pathways. Created in BioRender. Garcia-Macia, M. (14/11/2025) https://BioRender.com/v72fvv9 (accessed on 27 December 2025)
Paper: Melatonin at the Crossroads of Oxidative Stress, Immunity, and Cancer Therapy. Elena Lavado-Fernández, et al. Antioxidants (Basel). 2026 Jan;15(1). PMC12837994, F3
Pathway figure: Impact of melatonin on macrophages
